# toxoflavin synthase
EC 2.1.1.349
Class: Transferases > Transferring one-carbon groups > Methyltransferases
Systematic name: S-adenosyl-L-methionine:1,6-didemethyltoxoflavin N1,N6-dimethyltransferase (toxoflavin-forming)
Also called: toxA (gene name)

## Reaction
- (1) S-adenosyl-L-methionine + 1,6-didemethyltoxoflavin = S-adenosyl-L-homocysteine + reumycin
- (2) S-adenosyl-L-methionine + reumycin = S-adenosyl-L-homocysteine + toxoflavin

## Reactions in KEGG
- S-Adenosyl-L-methionine + 1,6-Didemethyltoxoflavin <=> S-Adenosyl-L-homocysteine + Reumycin (R12157)
- S-Adenosyl-L-methionine + Reumycin <=> S-Adenosyl-L-homocysteine + Toxoflavine (R12158)

## Substrates
- S-adenosyl-L-methionine; 1,6-didemethyltoxoflavin; reumycin

## Products
- S-adenosyl-L-homocysteine; reumycin; toxoflavine

## Comment
- The enzyme is a dual-specificity methyltransferase that catalyses the last two steps of toxoflavin biosynthesis. Toxoflavin is a major virulence factor of several bacterial crop pathogens.

## Orthologs
- toxoflavin synthase (toxA, K20331)

## History
- EC 2.1.1.349 created 2018

## References
- Fenwick MK et al. Burkholderia glumae ToxA Is a Dual-Specificity Methyltransferase That Catalyzes the Last Two Steps of Toxoflavin Biosynthesis. Biochemistry 55:2748-59 (2016) PMID:27070241
